# all-trans-Hexaprenyl diphosphate + Isopentenyl diphosphate <=> all-trans-Heptaprenyl diphosphate + Diphosphate
KEGG reaction R05612

Equation:
all-trans-Hexaprenyl diphosphate + Isopentenyl diphosphate <=> all-trans-Heptaprenyl diphosphate + Diphosphate

Compounds:
* Diphosphate (C00013, H4P2O7)
* Isopentenyl diphosphate (C00129, C5H12O7P2)
* all-trans-Hexaprenyl diphosphate (C01230, C30H52O7P2)
* all-trans-Heptaprenyl diphosphate (C04216, C35H60O7P2)

Substrate-product pairs:
* Isopentenyl diphosphate / all-trans-Heptaprenyl diphosphate (RC00279)

Enzymes:
* (EC 2.5.1.-)
